NOL11
Organism: Homo sapiens
Identifier: Q9H8H0
Protein name: Nucleolar protein 11

Regulation collected from pathway and interaction resources:
- MARK3 (MAP/microtubule affinity-regulating kinase 3) acts on NOL11 [HPRD, PhosphoPoint, SPIKE; PMID 16169070, 17145710]
- MYC (Myc proto-oncogene protein) activates NOL11 [SPIKE; PMID 17093053]
- Binding partners, no direction known: UTP4 [HINT, IntAct; PMID 22916032, 33961781, 35271311]

Intercellular roles and location: intracellular, transmembrane